One subsystem of iEcHS_1320, a genome-scale metabolic model of Escherichia coli HS: 326 reactions and 239 genes (part 1 of 2).

1. 2-Acyl-sn-glycero-3-phosphatidate (n-C12:0) transporter via facilitated diffusion (periplasm)
   2-dodecanoyl-sn-glycerol 3-phosphate [periplasm] -> 2-dodecanoyl-sn-glycerol 3-phosphate [cytosol]
   Genes: lplT [EcHS_A2982]

2. 2-Acyl-sn-glycero-3-phosphatidate (n-C14:0) transporter via facilitated diffusion (periplasm)
   2-tetradecanoyl-sn-glycerol 3-phosphate [periplasm] -> 2-tetradecanoyl-sn-glycerol 3-phosphate [cytosol]
   Genes: lplT [EcHS_A2982]

3. 2-Acyl-sn-glycero-3-phosphatidate (n-C14:1) transporter via facilitated diffusion (periplasm)
   2-tetradec-7-enoyl-sn-glycerol 3-phosphate [periplasm] -> 2-tetradec-7-enoyl-sn-glycerol 3-phosphate [cytosol]
   Genes: lplT [EcHS_A2982]

4. 2-Acyl-sn-glycero-3-phosphatidate (n-C16:0) transporter via facilitated diffusion (periplasm)
   2-hexadecanoyl-sn-glycerol 3-phosphate [periplasm] -> 2-hexadecanoyl-sn-glycerol 3-phosphate [cytosol]
   Genes: lplT [EcHS_A2982]

5. 2-Acyl-sn-glycero-3-phosphatidate (n-C16:1) transporter via facilitated diffusion (periplasm)
   2-hexadec-9-enoyl-sn-glycerol 3-phosphate [periplasm] -> 2-hexadec-9-enoyl-sn-glycerol 3-phosphate [cytosol]
   Genes: lplT [EcHS_A2982]

6. 2-Acyl-sn-glycero-3-phosphatidate (n-C18:0) transporter via facilitated diffusion (periplasm)
   2-octadecanoyl-sn-glycerol 3-phosphate [periplasm] -> 2-octadecanoyl-sn-glycerol 3-phosphate [cytosol]
   Genes: lplT [EcHS_A2982]

7. 2-Acyl-sn-glycero-3-phosphatidate (n-C18:1) transporter via facilitated diffusion (periplasm)
   2-octadec-11-enoyl-sn-glycerol 3-phosphate [periplasm] -> 2-octadec-11-enoyl-sn-glycerol 3-phosphate [cytosol]
   Genes: lplT [EcHS_A2982]

8. 2-Acyl-sn-glycero-3-phosphoethanolamine (n-C12:0) transporter via facilitated diffusion (periplasm)
   2-Acyl-sn-glycero-3-phosphoethanolamine (n-C12:0) [periplasm] -> 2-Acyl-sn-glycero-3-phosphoethanolamine (n-C12:0) [cytosol]
   Genes: lplT [EcHS_A2982]

9. 2-Acyl-sn-glycero-3-phosphoethanolamine (n-C14:0) transporter via facilitated diffusion (periplasm)
   2-Acyl-sn-glycero-3-phosphoethanolamine (n-C14:0) [periplasm] -> 2-Acyl-sn-glycero-3-phosphoethanolamine (n-C14:0) [cytosol]
   Genes: lplT [EcHS_A2982]

10. 2-Acyl-sn-glycero-3-phosphoethanolamine (n-C14:1) transporter via facilitated diffusion (periplasm)
   2-Acyl-sn-glycero-3-phosphoethanolamine (n-C14:1) [periplasm] -> 2-Acyl-sn-glycero-3-phosphoethanolamine (n-C14:1) [cytosol]
   Genes: lplT [EcHS_A2982]

11. 2-Acyl-sn-glycero-3-phosphoethanolamine (n-C16:0) transporter via facilitated diffusion (periplasm)
   2-Acyl-sn-glycero-3-phosphoethanolamine (n-C16:0) [periplasm] -> 2-Acyl-sn-glycero-3-phosphoethanolamine (n-C16:0) [cytosol]
   Genes: lplT [EcHS_A2982]

12. 2-Acyl-sn-glycero-3-phosphoethanolamine (n-C16:1) transporter via facilitated diffusion (periplasm)
   2-Acyl-sn-glycero-3-phosphoethanolamine (n-C16:1) [periplasm] -> 2-Acyl-sn-glycero-3-phosphoethanolamine (n-C16:1) [cytosol]
   Genes: lplT [EcHS_A2982]

13. 2-Acyl-sn-glycero-3-phosphoethanolamine (n-C18:0) transporter via facilitated diffusion (periplasm)
   2-Acyl-sn-glycero-3-phosphoethanolamine (n-C18:0) [periplasm] -> 2-Acyl-sn-glycero-3-phosphoethanolamine (n-C18:0) [cytosol]
   Genes: lplT [EcHS_A2982]

14. 2-Acyl-sn-glycero-3-phosphoethanolamine (n-C18:1) transporter via facilitated diffusion (periplasm)
   2-Acyl-sn-glycero-3-phosphoethanolamine (n-C18:1) [periplasm] -> 2-Acyl-sn-glycero-3-phosphoethanolamine (n-C18:1) [cytosol]
   Genes: lplT [EcHS_A2982]

15. 2-Acyl-sn-glycero-3-phosphoglycerol (n-C12:0) transporter via facilitated diffusion (periplasm)
   2-Acyl-sn-glycero-3-phosphoglycerol (n-C12:0) [periplasm] -> 2-Acyl-sn-glycero-3-phosphoglycerol (n-C12:0) [cytosol]
   Genes: lplT [EcHS_A2982]

16. 2-Acyl-sn-glycero-3-phosphoglycerol (n-C14:0) transporter via facilitated diffusion (periplasm)
   2-Acyl-sn-glycero-3-phosphoglycerol (n-C14:0) [periplasm] -> 2-Acyl-sn-glycero-3-phosphoglycerol (n-C14:0) [cytosol]
   Genes: lplT [EcHS_A2982]

17. 2-Acyl-sn-glycero-3-phosphoglycerol (n-C14:1) transporter via facilitated diffusion (periplasm)
   2-Acyl-sn-glycero-3-phosphoglycerol (n-C14:1) [periplasm] -> 2-Acyl-sn-glycero-3-phosphoglycerol (n-C14:1) [cytosol]
   Genes: lplT [EcHS_A2982]

18. 2-Acyl-sn-glycero-3-phosphoglycerol (n-C16:0) transporter via facilitated diffusion (periplasm)
   2-Acyl-sn-glycero-3-phosphoglycerol (n-C16:0) [periplasm] -> 2-Acyl-sn-glycero-3-phosphoglycerol (n-C16:0) [cytosol]
   Genes: lplT [EcHS_A2982]

19. 2-Acyl-sn-glycero-3-phosphoglycerol (n-C16:1) transporter via facilitated diffusion (periplasm)
   2-Acyl-sn-glycero-3-phosphoglycerol (n-C16:1) [periplasm] -> 2-Acyl-sn-glycero-3-phosphoglycerol (n-C16:1) [cytosol]
   Genes: lplT [EcHS_A2982]

20. 2-Acyl-sn-glycero-3-phosphoglycerol (n-C18:0) transporter via facilitated diffusion (periplasm)
   2-Acyl-sn-glycero-3-phosphoglycerol (n-C18:0) [periplasm] -> 2-Acyl-sn-glycero-3-phosphoglycerol (n-C18:0) [cytosol]
   Genes: lplT [EcHS_A2982]

21. 2-Acyl-sn-glycero-3-phosphoglycerol (n-C18:1) transporter via facilitated diffusion (periplasm)
   2-Acyl-sn-glycero-3-phosphoglycerol (n-C18:1) [periplasm] -> 2-Acyl-sn-glycero-3-phosphoglycerol (n-C18:1) [cytosol]
   Genes: lplT [EcHS_A2982]

22. 1,2 diacylglycerol transport via flipping (periplasm to cytoplasm, n-C12:0)
   1,2-Diacyl-sn-glycerol (didodecanoyl, n-C12:0) [periplasm] -> 1,2-Diacyl-sn-glycerol (didodecanoyl, n-C12:0) [cytosol]

23. 1,2 diacylglycerol transport via flipping (periplasm to cytoplasm, n-C14:0)
   1,2-Diacyl-sn-glycerol (ditetradecanoyl, n-C14:0) [periplasm] -> 1,2-Diacyl-sn-glycerol (ditetradecanoyl, n-C14:0) [cytosol]

24. 1,2 diacylglycerol transport via flipping (periplasm to cytoplasm, n-C14:1)
   1,2-Diacyl-sn-glycerol (ditetradec-7-enoyl, n-C14:1) [periplasm] -> 1,2-Diacyl-sn-glycerol (ditetradec-7-enoyl, n-C14:1) [cytosol]

25. 1,2 diacylglycerol transport via flipping (periplasm to cytoplasm, n-C16:0)
   1,2-Diacyl-sn-glycerol (dihexadecanoyl, n-C16:0) [periplasm] -> 1,2-Diacyl-sn-glycerol (dihexadecanoyl, n-C16:0) [cytosol]

26. 1,2 diacylglycerol transport via flipping (periplasm to cytoplasm, n-C16:1)
   1,2-Diacyl-sn-glycerol (dihexadec-9-enoyl, n-C16:1) [periplasm] -> 1,2-Diacyl-sn-glycerol (dihexadec-9-enoyl, n-C16:1) [cytosol]

27. 1,2 diacylglycerol transport via flipping (periplasm to cytoplasm, n-C18:0)
   1,2-Diacyl-sn-glycerol (dioctadecanoyl, n-C18:0) [periplasm] -> 1,2-Diacyl-sn-glycerol (dioctadecanoyl, n-C18:0) [cytosol]

28. 1,2 diacylglycerol transport via flipping (periplasm to cytoplasm, n-C18:1)
   1,2-Diacyl-sn-glycerol (dioctadec-11-enoyl, n-C18:1) [periplasm] -> 1,2-Diacyl-sn-glycerol (dioctadec-11-enoyl, n-C18:1) [cytosol]

29. (R)-Propane-1,2-diol facilitated transport (periplasm)
   (R)-Propane-1,2-diol [periplasm] <-> (R)-Propane-1,2-diol [cytosol]

30. (S)-Propane-1,2-diol facilitated transport (periplasm)
   (S)-Propane-1,2-diol [periplasm] <-> (S)-Propane-1,2-diol [cytosol]

31. 1,4-alpha-D-glucan transport via ABC system (periplasm)
   1,4-alpha-D-glucan [periplasm] + ATP [cytosol] + H2O [cytosol] -> 1,4-alpha-D-glucan [cytosol] + ADP [cytosol] + H+ [cytosol] + Phosphate [cytosol]
   Genes: malE [EcHS_A4274] and malF [EcHS_A4273] and malG [EcHS_A4272] and malK [EcHS_A4275]

32. 2,3-diaminopropionate transport in via proton symport
   2,3-diaminopropionate [periplasm] + H+ [periplasm] -> 2,3-diaminopropionate [cytosol] + H+ [cytosol]

33. 3-hydroxypropionate transport via proton symport (periplasm)
   3-Hydroxypropanoate [cytosol] + H+ [cytosol] -> 3-Hydroxypropanoate [periplasm] + H+ [periplasm]

34. Acetoacetate transport via proton symport  (periplasm)
   Acetoacetate [periplasm] + H+ [periplasm] <-> Acetoacetate [cytosol] + H+ [cytosol]
   Genes: EcHS_A2364

35. Acetaldehyde reversible transport (periplasm)
   Acetaldehyde [periplasm] <-> Acetaldehyde [cytosol]
   Genes: none (spontaneous)

36. N-Acetyl-D-glucosamine transport via PEP:Pyr PTS  (periplasm)
   N-Acetyl-D-glucosamine [periplasm] + Phosphoenolpyruvate [cytosol] -> N-Acetyl-D-glucosamine 6-phosphate [cytosol] + Pyruvate [cytosol]
   Genes: (crr [EcHS_A2552] and ptsG [EcHS_A1223] and ptsH [EcHS_A2550] and ptsI [EcHS_A2551]) or (nagE [EcHS_A0723] and ptsH [EcHS_A2550] and ptsI [EcHS_A2551])

37. Pyruvate reversible transport via proton symport (periplasm)
   H+ [periplasm] + Pyruvate [periplasm] <-> H+ [cytosol] + Pyruvate [cytosol]

38. 5-Dehydro-D-gluconate transport via proton symport, reversible (periplasm)
   5-Dehydro-D-gluconate [periplasm] + H+ [periplasm] <-> 5-Dehydro-D-gluconate [cytosol] + H+ [cytosol]
   Genes: idnT [EcHS_A4521]

39. N-acetyl-D-mannosamine transport via PTS  (periplasm)
   N-Acetyl-D-mannosamine [periplasm] + Phosphoenolpyruvate [cytosol] -> N-Acetyl-D-mannosamine 6-phosphate [cytosol] + Pyruvate [cytosol]
   Genes: manX [EcHS_A1907] and manY [EcHS_A1908] and manZ [EcHS_A1909] and ptsH [EcHS_A2550] and ptsI [EcHS_A2551]

40. 5-Methylthio-D-ribose transport via proton symport (periplasm)
   5-Methylthio-D-ribose [cytosol] + H+ [cytosol] -> 5-Methylthio-D-ribose [periplasm] + H+ [periplasm]

41. N-acetylmuramate transport via PEP:Pyr PTS (periplasm)
   N-Acetylmuramate [periplasm] + Phosphoenolpyruvate [cytosol] -> N-acetylmuramate 6-phosphate [cytosol] + Pyruvate [cytosol]
   Genes: crr [EcHS_A2552] and murP [EcHS_A2565] and ptsH [EcHS_A2550] and ptsI [EcHS_A2551]

42. N-acetylneuraminate proton symport (periplasm)
   N-Acetylneuraminate [periplasm] + H+ [periplasm] -> N-Acetylneuraminate [cytosol] + H+ [cytosol]
   Genes: nanT1 [EcHS_A3412]

43. O-Acetyl-L-serine export via facilitated transport
   O-Acetyl-L-serine [cytosol] -> O-Acetyl-L-serine [periplasm]
   Genes: EcHS_A2735 or eamA [EcHS_A1622]

44. Acetate reversible transport via proton symport (periplasm)
   Acetate [periplasm] + H+ [periplasm] <-> Acetate [cytosol] + H+ [cytosol]

45. Na+/Acetate symport (periplasm)
   Acetate [periplasm] + Sodium [periplasm] -> Acetate [cytosol] + Sodium [cytosol]
   Genes: actP [EcHS_A4311]

46. D-alanyl-D-alanine (DalaDala) transport via ABC system (periplasm)
   D-Alanyl-D-alanine [periplasm] + ATP [cytosol] + H2O [cytosol] -> ADP [cytosol] + D-Alanyl-D-alanine [cytosol] + H+ [cytosol] + Phosphate [cytosol]
   Genes: (EcHS_A1572 and yddR [EcHS_A1571] and yddQ [EcHS_A1570] and EcHS_A1569 and EcHS_A1568) or (dppA [EcHS_A3744] and dppB [EcHS_A3742] and dppC [EcHS_A3741] and dppD [EcHS_A3740] and dppF [EcHS_A3739])

47. Adenine transport via proton symport (reversible) (periplasm)
   Adenine [periplasm] + H+ [periplasm] <-> Adenine [cytosol] + H+ [cytosol]
   Genes: yicE [EcHS_A3865] or EcHS_A3928

48. L-alanine transport via ABC system (periplasm)
   L-Alanine [periplasm] + ATP [cytosol] + H2O [cytosol] -> ADP [cytosol] + L-Alanine [cytosol] + H+ [cytosol] + Phosphate [cytosol]
   Genes: livF [EcHS_A3652] and livG [EcHS_A3653] and livH [EcHS_A3655] and livJ [EcHS_A3659] and livM [EcHS_A3654]

49. L-alanine transport in via proton symport (periplasm)
   L-Alanine [periplasm] + H+ [periplasm] <-> L-Alanine [cytosol] + H+ [cytosol]

50. L-alanine transport in via proton symport (periplasm)
   L-Alanine [periplasm] + H+ [periplasm] -> L-Alanine [cytosol] + H+ [cytosol]
   Genes: cycA [EcHS_A4458]

51. L-alanine transport in via sodium symport (periplasm)
   L-Alanine [periplasm] + Sodium [periplasm] -> L-Alanine [cytosol] + Sodium [cytosol]
   Genes: agcS [EcHS_A0008]

52. Adenosine transport in via proton symport (periplasm)
   Adenosine [periplasm] + H+ [periplasm] -> Adenosine [cytosol] + H+ [cytosol]
   Genes: nupG [EcHS_A3125] or nupC [EcHS_A2530]

53. Adenosylcobalamin transport via ABC system (periplasm)
   Adenosylcobalamin [periplasm] + ATP [cytosol] + H2O [cytosol] -> Adenosylcobalamin [cytosol] + ADP [cytosol] + H+ [cytosol] + Phosphate [cytosol]
   Genes: btuC [EcHS_A1791] and btuD [EcHS_A1789] and btuF [EcHS_A0162]

54. Allantoin transport in via proton symport (periplasm)
   Allantoin [periplasm] + H+ [periplasm] <-> Allantoin [cytosol] + H+ [cytosol]
   Genes: EcHS_A0584

55. L-ascorbate transport via PEP:Pyr PTS (periplasm)
   L-Ascorbate [periplasm] + Phosphoenolpyruvate [cytosol] -> L-ascorbate-6-phosphate [cytosol] + Pyruvate [cytosol]
   Genes: ptsH [EcHS_A2550] and ptsI [EcHS_A2551] and ulaC [EcHS_A4439] and ulaB [EcHS_A4438] and ulaA [EcHS_A4437]

56. L-asparagine transport via ABC system (periplasm)
   L-Asparagine [periplasm] + ATP [cytosol] + H2O [cytosol] -> ADP [cytosol] + L-Asparagine [cytosol] + H+ [cytosol] + Phosphate [cytosol]

57. L-asparagine reversible transport via proton symport (periplasm)
   L-Asparagine [periplasm] + H+ [periplasm] <-> L-Asparagine [cytosol] + H+ [cytosol]
   Genes: ansP [EcHS_A1540]

58. Arsenite efflux via ATP hydrolysis (periplasm), EC 3.6.3.16
   Arsenite [cytosol] + ATP [cytosol] + H2O [cytosol] -> ADP [cytosol] + Arsenite [periplasm] + H+ [cytosol] + Phosphate [cytosol]
   Genes: arsB [EcHS_A3704]

59. L-aspartate transport via ABC system (periplasm), EC 3.6.3.21
   L-Aspartate [periplasm] + ATP [cytosol] + H2O [cytosol] -> ADP [cytosol] + L-Aspartate [cytosol] + H+ [cytosol] + Phosphate [cytosol]
   Genes: gltI [EcHS_A0700] and gltJ [EcHS_A0699] and gltK [EcHS_A0698] and gltL [EcHS_A0697]

60. L-aspartate transport in via proton symport (periplasm)
   L-Aspartate [periplasm] + H+ [periplasm] <-> L-Aspartate [cytosol] + H+ [cytosol]

61. Aspartate transport via proton symport (2 H) (periplasm)
   L-Aspartate [periplasm] + 2 H+ [periplasm] -> L-Aspartate [cytosol] + 2 H+ [cytosol]
   Genes: dctA [EcHS_A3731]

62. L-asparate transport via proton symport (3 H) (periplasm)
   L-Aspartate [periplasm] + 3 H+ [periplasm] -> L-Aspartate [cytosol] + 3 H+ [cytosol]
   Genes: dcuA [EcHS_A4379] or dcuB [EcHS_A4364]

63. L-aspartate transport in via proton symport (periplasm)
   L-Aspartate [periplasm] + H+ [periplasm] -> L-Aspartate [cytosol] + H+ [cytosol]
   Genes: gltP [EcHS_A4322]

64. Aerobactin transport via ABC system (periplasm)
   Aerobactin [periplasm] + ATP [cytosol] + H2O [cytosol] -> ADP [cytosol] + Aerobactin [cytosol] + H+ [cytosol] + Phosphate [cytosol]
   Genes: fhuB [EcHS_A0157] and fhuC [EcHS_A0155] and fhuD [EcHS_A0156]

65. Beta-alanine transport in via proton symport (periplasm)
   Beta-Alanine [periplasm] + H+ [periplasm] -> Beta-Alanine [cytosol] + H+ [cytosol]
   Genes: cycA [EcHS_A4458]

66. Arbutin transport via PEP:Pyr PTS (periplasm)
   Arbutin [periplasm] + Phosphoenolpyruvate [cytosol] -> Arbutin 6-phosphate [cytosol] + Pyruvate [cytosol]
   Genes: (bglF [EcHS_A3936] and ptsH [EcHS_A2550] and ptsI [EcHS_A2551]) or (ascF [EcHS_A2851] and ptsH [EcHS_A2550] and ptsI [EcHS_A2551])

67. Biotin transport via proton symport (periplasm)
   Biotin [periplasm] + H+ [periplasm] -> Biotin [cytosol] + H+ [cytosol]

68. Butanesulfonate transport via ABC system (periplasm)
   ATP [cytosol] + Butanesulfonate [periplasm] + H2O [cytosol] -> ADP [cytosol] + Butanesulfonate [cytosol] + H+ [cytosol] + Phosphate [cytosol]
   Genes: (EcHS_A1045 and EcHS_A1042 and EcHS_A1043) or (tauA [EcHS_A0428] and tauB [EcHS_A0430] and tauC [EcHS_A0431])

69. Butyrate transport via proton symport, reversible (periplasm)
   Butyrate (n-C4:0) [periplasm] + H+ [periplasm] <-> Butyrate (n-C4:0) [cytosol] + H+ [cytosol]
   Genes: EcHS_A2364

70. L-carnitine transport via ABC system (periplasm)
   ATP [cytosol] + L-Carnitine [periplasm] + H2O [cytosol] -> ADP [cytosol] + L-Carnitine [cytosol] + H+ [cytosol] + Phosphate [cytosol]
   Genes: proV [EcHS_A2813] and proW [EcHS_A2814] and proX [EcHS_A2815]

71. L-carnitine outward transport (H+ antiport)
   L-Carnitine [periplasm] + H+ [periplasm] <-> L-Carnitine [cytosol] + H+ [cytosol]
   Genes: proP [EcHS_A4351]

72. Carnitine/butyrobetaine antiporter (periplasm)
   L-Carnitine [periplasm] + Gamma-butyrobetaine [cytosol] -> L-Carnitine [cytosol] + Gamma-butyrobetaine [periplasm]
   Genes: caiT [EcHS_A0044]

73. Cytosine transport in via proton symport (periplasm)
   Cytosine [periplasm] + H+ [periplasm] -> Cytosine [cytosol] + H+ [cytosol]
   Genes: codB [EcHS_A0401]

74. Crotonobetaine transport via ABC system (periplasm)
   ATP [cytosol] + Crotonobetaine [periplasm] + H2O [cytosol] -> ADP [cytosol] + Crotonobetaine [cytosol] + H+ [cytosol] + Phosphate [cytosol]
   Genes: proV [EcHS_A2813] and proW [EcHS_A2814] and proX [EcHS_A2815]

75. Cronobetaine outward transport (H+ antiport)
   Crotonobetaine [periplasm] + H+ [periplasm] <-> Crotonobetaine [cytosol] + H+ [cytosol]
   Genes: proP [EcHS_A4351]

76. Cobinamide transport via ABC system (uptake, periplasm), EC 3.6.3.33
   ATP [cytosol] + Cobinamide [periplasm] + H2O [cytosol] -> ADP [cytosol] + Cobinamide [cytosol] + H+ [cytosol] + Phosphate [cytosol]
   Genes: btuC [EcHS_A1791] and btuD [EcHS_A1789] and btuF [EcHS_A0162]

77. Cob(1)alamin transport via ABC system (periplasm), EC 3.6.3.33
   ATP [cytosol] + Cob(I)alamin [periplasm] + H2O [cytosol] -> ADP [cytosol] + Cob(I)alamin [cytosol] + H+ [cytosol] + Phosphate [cytosol]
   Genes: btuC [EcHS_A1791] and btuD [EcHS_A1789] and btuF [EcHS_A0162]

78. Chitobiose transport via PEP:Pyr PTS (periplasm)
   N,N'-diacetylchitobiose [periplasm] + Phosphoenolpyruvate [cytosol] -> Diacetylchitobiose-6-phosphate [cytosol] + Pyruvate [cytosol]
   Genes: ptsI [EcHS_A2551]

79. Cyanate transport via proton symport (periplasm)
   Cyanate [periplasm] + H+ [periplasm] -> Cyanate [cytosol] + H+ [cytosol]
   Genes: cynX [EcHS_A0406]

80. D-cysteine uptake via ABC system (periplasm)
   ATP [cytosol] + D-Cysteine [periplasm] + H2O [cytosol] -> ADP [cytosol] + D-Cysteine [cytosol] + H+ [cytosol] + Phosphate [cytosol]

81. L-Cysteinylglycine (Cys-Gly) transport via ABC system (periplasm)
   ATP [cytosol] + Cys Gly [periplasm] + H2O [cytosol] -> ADP [cytosol] + Cys Gly [cytosol] + H+ [cytosol] + Phosphate [cytosol]
   Genes: dppA [EcHS_A3744] and dppB [EcHS_A3742] and dppC [EcHS_A3741] and dppD [EcHS_A3740] and dppF [EcHS_A3739]

82. Choline transport via ABC system (periplasm)
   ATP [cytosol] + Choline [periplasm] + H2O [cytosol] -> ADP [cytosol] + Choline [cytosol] + H+ [cytosol] + Phosphate [cytosol]
   Genes: EcHS_A2263 and EcHS_A2264 and EcHS_A2265 and EcHS_A2266

83. Choline transport via proton symport (periplasm)
   Choline [periplasm] + H+ [periplasm] -> Choline [cytosol] + H+ [cytosol]
   Genes: betT [EcHS_A0373] or EcHS_A1889

84. Cytidine transport in via proton symport (periplasm)
   Cytidine [periplasm] + H+ [periplasm] -> Cytidine [cytosol] + H+ [cytosol]
   Genes: nupC [EcHS_A2530] or nupG [EcHS_A3125]

85. Dihydroxyacetone transport via facilitated diffusion (periplasm)
   Dihydroxyacetone [periplasm] <-> Dihydroxyacetone [cytosol]

86. D-lactate transport via proton symport (periplasm)
   H+ [periplasm] + D-Lactate [periplasm] <-> H+ [cytosol] + D-Lactate [cytosol]
   Genes: glcA [EcHS_A3147]

87. Deoxyadenosine transport in via proton symport (periplasm)
   Deoxyadenosine [periplasm] + H+ [periplasm] -> Deoxyadenosine [cytosol] + H+ [cytosol]
   Genes: nupG [EcHS_A3125] or nupC [EcHS_A2530]

88. D-alanine transport in via proton symport (periplasm)
   D-Alanine [periplasm] + H+ [periplasm] -> D-Alanine [cytosol] + H+ [cytosol]
   Genes: cycA [EcHS_A4458]

89. M-diaminopimelic acid ABC transport (periplasm)
   Meso-2,6-Diaminoheptanedioate [periplasm] + ATP [cytosol] + H2O [cytosol] -> Meso-2,6-Diaminoheptanedioate [cytosol] + ADP [cytosol] + H+ [cytosol] + Phosphate [cytosol]

90. Deoxyinosine transport in via proton symport (periplasm)
   Deoxyinosine [periplasm] + H+ [periplasm] -> Deoxyinosine [cytosol] + H+ [cytosol]
   Genes: nupG [EcHS_A3125]

91. Deoxycytidine transport in via proton symport (periplasm)
   Deoxycytidine [periplasm] + H+ [periplasm] -> Deoxycytidine [cytosol] + H+ [cytosol]
   Genes: nupC [EcHS_A2530] or nupG [EcHS_A3125]

92. 2-dehydro-3-deoxy-D-gluconate transport via proton symport, reversible (periplasm)
   2-Dehydro-3-deoxy-D-gluconate [periplasm] + H+ [periplasm] <-> 2-Dehydro-3-deoxy-D-gluconate [cytosol] + H+ [cytosol]
   Genes: kdgT [EcHS_A4140]

93. Dimethyl sulfoxide transport via diffusion (periplasm)
   Dimethyl sulfoxide [periplasm] <-> Dimethyl sulfoxide [cytosol]
   Genes: none (spontaneous)

94. Deoxyguanosine transport in via proton symport (periplasm)
   Deoxyguanosine [periplasm] + H+ [periplasm] -> Deoxyguanosine [cytosol] + H+ [cytosol]
   Genes: nupG [EcHS_A3125]

95. D-serine transport in via proton symport (periplasm)
   H+ [periplasm] + D-Serine [periplasm] -> H+ [cytosol] + D-Serine [cytosol]
   Genes: cycA [EcHS_A4458]

96. Deoxyuridine transport in via proton symport (periplasm)
   Deoxyuridine [periplasm] + H+ [periplasm] -> Deoxyuridine [cytosol] + H+ [cytosol]
   Genes: nupG [EcHS_A3125] or nupC [EcHS_A2530]

97. Ethanolamine transport in via proton symport
   Ethanolamine [periplasm] + H+ [periplasm] -> Ethanolamine [cytosol] + H+ [cytosol]

98. Ethanesulfonate transport via ABC system (periplasm)
   ATP [cytosol] + Ethanesulfonate [periplasm] + H2O [cytosol] -> ADP [cytosol] + Ethanesulfonate [cytosol] + H+ [cytosol] + Phosphate [cytosol]
   Genes: EcHS_A1045 and EcHS_A1042 and EcHS_A1043

99. Ethanol reversible transport via diffusion (periplasm)
   Ethanol [periplasm] <-> Ethanol [cytosol]
   Genes: none (spontaneous)

100. Fructose-6-phosphate transport via phosphate antiport (periplasm)
   D-Fructose 6-phosphate [periplasm] + 2 Phosphate [cytosol] -> D-Fructose 6-phosphate [cytosol] + 2 Phosphate [periplasm]
   Genes: uhpT [EcHS_A3879]

101. CO2 transporter via diffusion (periplasm)
   CO2 [periplasm] <-> CO2 [cytosol]
   Genes: none (spontaneous)

102. Formaldehyde transport via diffusion (periplasm)
   Formaldehyde [periplasm] <-> Formaldehyde [cytosol]
   Genes: none (spontaneous)

103. Fructoselysine transport via proton symport (periplasm)
   Fructoselysine [periplasm] + H+ [periplasm] -> Fructoselysine [cytosol] + H+ [cytosol]
   Genes: EcHS_A3566

104. D-fructuronate transport via proton symport, reversible (periplasm)
   D-Fructuronate [periplasm] + H+ [periplasm] <-> D-Fructuronate [cytosol] + H+ [cytosol]
   Genes: gntP [EcHS_A4547]

105. Fructose transport via PEP:Pyr PTS (f6p generating) (periplasm)
   D-Fructose [periplasm] + Phosphoenolpyruvate [cytosol] -> D-Fructose 6-phosphate [cytosol] + Pyruvate [cytosol]
   Genes: manX [EcHS_A1907] and manY [EcHS_A1908] and manZ [EcHS_A1909] and ptsH [EcHS_A2550] and ptsI [EcHS_A2551]

106. D-fructose transport via PEP:Pyr PTS (periplasm)
   D-Fructose [periplasm] + Phosphoenolpyruvate [cytosol] -> D-Fructose 1-phosphate [cytosol] + Pyruvate [cytosol]
   Genes: fruA [EcHS_A2304] and fruB [EcHS_A2306] and ptsH [EcHS_A2550] and ptsI [EcHS_A2551]

107. L-fucose transport via proton symport (periplasm)
   L-Fucose [periplasm] + H+ [periplasm] <-> L-Fucose [cytosol] + H+ [cytosol]
   Genes: fucP [EcHS_A2945]

108. Coprogen transport via ABC system (periplasm)
   ATP [cytosol] + Coprogen [periplasm] + H2O [cytosol] -> ADP [cytosol] + Coprogen [cytosol] + H+ [cytosol] + Phosphate [cytosol]
   Genes: fhuB [EcHS_A0157] and fhuC [EcHS_A0155] and fhuD [EcHS_A0156]

109. Fumarate transport via proton symport (2 H) (periplasm)
   Fumarate [periplasm] + 2 H+ [periplasm] -> Fumarate [cytosol] + 2 H+ [cytosol]
   Genes: dctA [EcHS_A3731]

110. Fumarate transport via proton symport (3 H) (periplasm)
   Fumarate [periplasm] + 3 H+ [periplasm] -> Fumarate [cytosol] + 3 H+ [cytosol]
   Genes: dcuA [EcHS_A4379] or dcuB [EcHS_A4364]

111. Enterochelin transport (secretion)
   Enterochelin [cytosol] + H+ [periplasm] -> Enterochelin [periplasm] + H+ [cytosol]
   Genes: EcHS_A0642

112. D-Glucosamine 6-phosphate transport via phosphate antiport (periplasm)
   D-Glucosamine 6-phosphate [periplasm] + 2 Phosphate [cytosol] -> D-Glucosamine 6-phosphate [cytosol] + 2 Phosphate [periplasm]
   Genes: uhpT [EcHS_A3879]

113. D-glucosamine transport via PEP:Pyr PTS (periplasm)
   D-Glucosamine [periplasm] + Phosphoenolpyruvate [cytosol] -> D-Glucosamine 6-phosphate [cytosol] + Pyruvate [cytosol]
   Genes: manX [EcHS_A1907] and manY [EcHS_A1908] and manZ [EcHS_A1909] and ptsH [EcHS_A2550] and ptsI [EcHS_A2551]

114. Sn-glycerol-3-phosphocholine transport via ABC system (periplasm)
   ATP [cytosol] + Sn-Glycero-3-phosphocholine [periplasm] + H2O [cytosol] -> ADP [cytosol] + Sn-Glycero-3-phosphocholine [cytosol] + H+ [cytosol] + Phosphate [cytosol]
   Genes: ugpA [EcHS_A3649] and ugpB [EcHS_A3650] and ugpC [EcHS_A3647] and EcHS_A3648

115. L-glutamate transport via ABC system (periplasm), EC 3.6.3.21
   ATP [cytosol] + L-Glutamate [periplasm] + H2O [cytosol] -> ADP [cytosol] + L-Glutamate [cytosol] + H+ [cytosol] + Phosphate [cytosol]
   Genes: gltI [EcHS_A0700] and gltJ [EcHS_A0699] and gltK [EcHS_A0698] and gltL [EcHS_A0697]

116. 4-aminobutyrate/glutamate antiport (periplasm)
   4-Aminobutanoate [cytosol] + L-Glutamate [periplasm] <-> 4-Aminobutanoate [periplasm] + L-Glutamate [cytosol]
   Genes: gadC [EcHS_A1577]

117. 4-aminobutyrate transport in via proton symport (periplasm)
   4-Aminobutanoate [periplasm] + H+ [periplasm] -> 4-Aminobutanoate [cytosol] + H+ [cytosol]
   Genes: gabP [EcHS_A2798]

118. L-glutamate transport via proton symport, reversible (periplasm)
   L-Glutamate [periplasm] + H+ [periplasm] <-> L-Glutamate [cytosol] + H+ [cytosol]
   Genes: gltP [EcHS_A4322]

119. Na+/glutamate symport (periplasm)
   L-Glutamate [periplasm] + Sodium [periplasm] -> L-Glutamate [cytosol] + Sodium [cytosol]
   Genes: gltS [EcHS_A3864]

120. Glyceraldehyde facilitated diffusion (periplasm)
   D-Glyceraldehyde [periplasm] <-> D-Glyceraldehyde [cytosol]
   Genes: glpF [EcHS_A4158]

121. Glycine betaine transport via ABC system (periplasm)
   ATP [cytosol] + Glycine betaine [periplasm] + H2O [cytosol] -> ADP [cytosol] + Glycine betaine [cytosol] + H+ [cytosol] + Phosphate [cytosol]
   Genes: EcHS_A2263 and EcHS_A2264 and EcHS_A2265 and EcHS_A2266

122. D-gluconate transport via proton symport, reversible (periplasm)
   D-Gluconate [periplasm] + H+ [periplasm] <-> D-Gluconate [cytosol] + H+ [cytosol]
   Genes: gntP [EcHS_A4547] or gntU [EcHS_A3635] or gntT [EcHS_A3613] or idnT [EcHS_A4521]

123. Glycine betaine transport via proton symport (periplasm)
   Glycine betaine [periplasm] + H+ [periplasm] -> Glycine betaine [cytosol] + H+ [cytosol]
   Genes: EcHS_A1889 or proP [EcHS_A4351]

124. Sn-Glycerol 2-phosphate transport via ABC system (periplasm)
   ATP [cytosol] + Glycerol 2-phosphate [periplasm] + H2O [cytosol] -> ADP [cytosol] + Glycerol 2-phosphate [cytosol] + H+ [cytosol] + Phosphate [cytosol]
   Genes: ugpA [EcHS_A3649] and ugpB [EcHS_A3650] and ugpC [EcHS_A3647] and EcHS_A3648

125. Sn-Glycerol 3-phosphate transport via ABC system (periplasm), EC 3.6.3.20
   ATP [cytosol] + Glycerol 3-phosphate [periplasm] + H2O [cytosol] -> ADP [cytosol] + Glycerol 3-phosphate [cytosol] + H+ [cytosol] + Phosphate [cytosol]
   Genes: ugpA [EcHS_A3649] and ugpB [EcHS_A3650] and ugpC [EcHS_A3647] and EcHS_A3648

126. D-glucarate transport via proton symport, reversible (periplasm)
   D-Glucarate [periplasm] + H+ [periplasm] <-> D-Glucarate [cytosol] + H+ [cytosol]
   Genes: garP [EcHS_A3316] or gudP [EcHS_A2933]

127. Glycerol-3-phosphate : phosphate antiporter (periplasm)
   Glycerol 3-phosphate [periplasm] + Phosphate [cytosol] -> Glycerol 3-phosphate [cytosol] + Phosphate [periplasm]
   Genes: glpT [EcHS_A2380]

128. D-glycerate transport via proton symport, reversible (periplasm)
   (R)-Glycerate [periplasm] + H+ [periplasm] <-> (R)-Glycerate [cytosol] + H+ [cytosol]
   Genes: gudP [EcHS_A2933] or garP [EcHS_A3316]

129. D-glucuronate transport via proton symport, reversible (periplasm)
   D-Glucuronate [periplasm] + H+ [periplasm] <-> D-Glucuronate [cytosol] + H+ [cytosol]
   Genes: kdgT [EcHS_A4140] or EcHS_A3276

130. D-glucose transport via ABC system (periplasm), EC 3.6.3.17
   ATP [cytosol] + D-Glucose [periplasm] + H2O [cytosol] -> ADP [cytosol] + D-Glucose [cytosol] + H+ [cytosol] + Phosphate [cytosol]
   Genes: mglA [EcHS_A2283] and mglB [EcHS_A2284] and mglC [EcHS_A2282]

131. Sn-glycerol-3-phosphoethanolamine transport via ABC system (periplasm)
   ATP [cytosol] + Sn-Glycero-3-phosphoethanolamine [periplasm] + H2O [cytosol] -> ADP [cytosol] + Sn-Glycero-3-phosphoethanolamine [cytosol] + H+ [cytosol] + Phosphate [cytosol]
   Genes: ugpA [EcHS_A3649] and ugpB [EcHS_A3650] and ugpC [EcHS_A3647] and EcHS_A3648

132. D-glucose transport via PEP:Pyr PTS (periplasm)
   D-Glucose [periplasm] + Phosphoenolpyruvate [cytosol] -> D-Glucose 6-phosphate [cytosol] + Pyruvate [cytosol]
   Genes: (crr [EcHS_A2552] and malX [EcHS_A1696] and ptsH [EcHS_A2550] and ptsI [EcHS_A2551]) or (crr [EcHS_A2552] and ptsG [EcHS_A1223] and ptsH [EcHS_A2550] and ptsI [EcHS_A2551]) or (manX [EcHS_A1907] and manY [EcHS_A1908] and manZ [EcHS_A1909] and ptsH [EcHS_A2550] and ptsI [EcHS_A2551])

133. D-glucose transport in via proton symport (periplasm)
   D-Glucose [periplasm] + H+ [periplasm] -> D-Glucose [cytosol] + H+ [cytosol]
   Genes: galP [EcHS_A3101]

134. Glycolate transport via proton symport, reversible (periplasm)
   Glycolate [periplasm] + H+ [periplasm] <-> Glycolate [cytosol] + H+ [cytosol]
   Genes: glcA [EcHS_A3147]

135. Glycolate transport via sodium symport (periplasm)
   Glycolate [periplasm] + Sodium [periplasm] -> Glycolate [cytosol] + Sodium [cytosol]
   Genes: actP [EcHS_A4311]

136. L-glutamine transport via ABC system (periplasm), EC 3.6.3.21
   ATP [cytosol] + L-Glutamine [periplasm] + H2O [cytosol] -> ADP [cytosol] + L-Glutamine [cytosol] + H+ [cytosol] + Phosphate [cytosol]
   Genes: glnH [EcHS_A0867] and glnP [EcHS_A0866] and glnQ [EcHS_A0865]

137. Glycerol transport via channel (periplasm)
   Glycerol [cytosol] <-> Glycerol [periplasm]
   Genes: glpF [EcHS_A4158] (can also be spontaneous)

138. Sn-glycerol-3-phosphoglycerol transport via ABC system (periplasm)
   ATP [cytosol] + Glycerophosphoglycerol [periplasm] + H2O [cytosol] -> ADP [cytosol] + Glycerophosphoglycerol [cytosol] + H+ [cytosol] + Phosphate [cytosol]
   Genes: ugpA [EcHS_A3649] and ugpB [EcHS_A3650] and ugpC [EcHS_A3647] and EcHS_A3648

139. Glycine transport in via proton symport (periplasm)
   Glycine [periplasm] + H+ [periplasm] -> Glycine [cytosol] + H+ [cytosol]
   Genes: cycA [EcHS_A4458] or EcHS_A1889

140. Glycine transport in via proton symport (periplasm)
   Glycine [periplasm] + H+ [periplasm] <-> Glycine [cytosol] + H+ [cytosol]

141. Glycine transport in via sodium symport (periplasm)
   Glycine [periplasm] + Sodium [periplasm] -> Glycine [cytosol] + Sodium [cytosol]
   Genes: agcS [EcHS_A0008]

142. Sn-glycerol-3-phosphoethanolamine transport via ABC system (periplasm)
   ATP [cytosol] + Sn-Glycero-3-phospho-1-inositol [periplasm] + H2O [cytosol] -> ADP [cytosol] + Sn-Glycero-3-phospho-1-inositol [cytosol] + H+ [cytosol] + Phosphate [cytosol]
   Genes: ugpA [EcHS_A3649] and ugpB [EcHS_A3650] and ugpC [EcHS_A3647] and EcHS_A3648

143. Sn-glycerol-3-phosphoserine transport via ABC system (periplasm)
   ATP [cytosol] + Glycerophosphoserine [periplasm] + H2O [cytosol] -> ADP [cytosol] + Glycerophosphoserine [cytosol] + H+ [cytosol] + Phosphate [cytosol]
   Genes: ugpA [EcHS_A3649] and ugpB [EcHS_A3650] and ugpC [EcHS_A3647] and EcHS_A3648

144. Guanosine transport in via proton symport (periplasm)
   Guanosine [periplasm] + H+ [periplasm] -> Guanosine [cytosol] + H+ [cytosol]
   Genes: nupG [EcHS_A3125]

145. 3-hydroxycinnamic acid transport via proton symport, reversible (periplasm)
   3-hydroxycinnamic acid [periplasm] + H+ [periplasm] <-> 3-hydroxycinnamic acid [cytosol] + H+ [cytosol]
   Genes: EcHS_A0417

146. Hexanoate transport via proton symport, reversible (periplasm)
   H+ [periplasm] + Hexanoate (n-C6:0) [periplasm] <-> H+ [cytosol] + Hexanoate (n-C6:0) [cytosol]
   Genes: EcHS_A2364

147. Guanine transport in via proton symport (periplasm)
   Guanine [periplasm] + H+ [periplasm] -> Guanine [cytosol] + H+ [cytosol]
   Genes: yicE [EcHS_A3865]

148. Guanine transport via diffusion (periplasm)
   Guanine [periplasm] <-> Guanine [cytosol]

149. L-histidine transport via ABC system (periplasm), EC 3.6.3.21
   ATP [cytosol] + H2O [cytosol] + L-Histidine [periplasm] -> ADP [cytosol] + H+ [cytosol] + L-Histidine [cytosol] + Phosphate [cytosol]
   Genes: hisJ [EcHS_A2459] and hisM [EcHS_A2457] and hisP [EcHS_A2456] and hisQ [EcHS_A2458]

150. L-histidine reversible transport via proton symport (periplasm)
   H+ [periplasm] + L-Histidine [periplasm] <-> H+ [cytosol] + L-Histidine [cytosol]
   Genes: aroP [EcHS_A0116]

151. H2O transport via diffusion (periplasm)
   H2O [periplasm] <-> H2O [cytosol]
   Genes: aqpZ [EcHS_A0979] (can also be spontaneous)

152. Glucose-6-phosphate transport via phosphate antiport (periplasm)
   D-Glucose 6-phosphate [periplasm] + 2 Phosphate [cytosol] -> D-Glucose 6-phosphate [cytosol] + 2 Phosphate [periplasm]
   Genes: uhpT [EcHS_A3879]

153. L-homoserineserine efflux via proton symport
   H+ [periplasm] + L-Homoserine [cytosol] -> H+ [cytosol] + L-Homoserine [periplasm]
   Genes: rhtA [EcHS_A0870] or rhtB [EcHS_A4048]

154. H2s transport (periplasm)
   Hydrogen sulfide [cytosol] -> Hydrogen sulfide [periplasm]
   Genes: none (spontaneous)

155. Hydrogen transport diffusion (periplasm)
   Hydrogen [periplasm] <-> Hydrogen [cytosol]
   Genes: none (spontaneous)

156. 3-(3-hydroxyphenyl)propionate transport via proton symport, reversible (periplasm)
   3-(3-hydroxy-phenyl)propionate [periplasm] + H+ [periplasm] <-> 3-(3-hydroxy-phenyl)propionate [cytosol] + H+ [cytosol]
   Genes: EcHS_A0417

157. KDO(2)-lipid IV A transport via ABC system (periplasm)
   ATP [cytosol] + H2O [cytosol] + KDO(2)-lipid IV(A) [cytosol] -> ADP [cytosol] + H+ [cytosol] + KDO(2)-lipid IV(A) [periplasm] + Phosphate [cytosol]
   Genes: msbA [EcHS_A1021]

158. L-galactonate transport via proton symport (periplasm)
   L-Galactonate [periplasm] + H+ [periplasm] -> L-Galactonate [cytosol] + H+ [cytosol]
   Genes: EcHS_A4587

159. Hypoxanthine transport (periplasm)
   Hypoxanthine [periplasm] <-> Hypoxanthine [cytosol]

160. D-galactonate transport via proton symport (periplasm)
   D-Galactonate [periplasm] + H+ [periplasm] -> D-Galactonate [cytosol] + H+ [cytosol]
   Genes: EcHS_A3903

161. D-galactarte transport via proton symport, reversible (periplasm)
   D-Galactarate [periplasm] + H+ [periplasm] <-> D-Galactarate [cytosol] + H+ [cytosol]
   Genes: gudP [EcHS_A2933] or garP [EcHS_A3316]

162. L-lactate reversible transport via proton symport (periplasm)
   H+ [periplasm] + L-Lactate [periplasm] <-> H+ [cytosol] + L-Lactate [cytosol]
   Genes: glcA [EcHS_A3147]

163. L-idonate transport via proton symport, reversible (periplasm), EC 3.6.3
   H+ [periplasm] + L-Idonate [periplasm] <-> H+ [cytosol] + L-Idonate [cytosol]
   Genes: idnT [EcHS_A4521]

164. L-isoleucine transport via ABC system (periplasm)
   ATP [cytosol] + H2O [cytosol] + L-Isoleucine [periplasm] -> ADP [cytosol] + H+ [cytosol] + L-Isoleucine [cytosol] + Phosphate [cytosol]
   Genes: livF [EcHS_A3652] and livG [EcHS_A3653] and livH [EcHS_A3655] and livJ [EcHS_A3659] and livM [EcHS_A3654]

165. L-isoleucine reversible transport via proton symport (periplasm)
   H+ [periplasm] + L-Isoleucine [periplasm] <-> H+ [cytosol] + L-Isoleucine [cytosol]
   Genes: brnQ [EcHS_A0471]

166. L-alanyl-D-glutamate transport in via proton symport (periplasm)
   L-alanine-D-glutamate [periplasm] + H+ [periplasm] -> L-alanine-D-glutamate [cytosol] + H+ [cytosol]
   Genes: tppB [EcHS_A1710] or EcHS_A3696 or EcHS_A4371 or EcHS_A0757

167. L-alanyl-L-glutamate transport in via proton symport (periplasm)
   L-alanine-L-glutamate [periplasm] + H+ [periplasm] -> L-alanine-L-glutamate [cytosol] + H+ [cytosol]
   Genes: tppB [EcHS_A1710] or EcHS_A3696 or EcHS_A4371 or EcHS_A0757

168. Indole transport via proton symport, reversible (periplasm)
   H+ [periplasm] + Indole [periplasm] <-> H+ [cytosol] + Indole [cytosol]
   Genes: mtr [EcHS_A3353]

169. Inosine transport in via proton symport (periplasm)
   H+ [periplasm] + Inosine [periplasm] -> H+ [cytosol] + Inosine [cytosol]
   Genes: nupG [EcHS_A3125]

170. L-leucine transport via ABC system (periplasm)
   ATP [cytosol] + H2O [cytosol] + L-Leucine [periplasm] -> ADP [cytosol] + H+ [cytosol] + L-Leucine [cytosol] + Phosphate [cytosol]
   Genes: (livF [EcHS_A3652] and livG [EcHS_A3653] and livH [EcHS_A3655] and livJ [EcHS_A3659] and livM [EcHS_A3654]) or (livF [EcHS_A3652] and livG [EcHS_A3653] and livH [EcHS_A3655] and livK [EcHS_A3656] and livM [EcHS_A3654])

Subsystem: Transport, Inner Membrane